mTOR signaling pathway
Translational Control Mechanisms in Long-lasting Synaptic Plasticity and Memory. Christos Gkogkas, et al. J Biol Chem. 2010 Oct 15;285(42):31913-31917. PMC2952191, F2

mTOR signaling pathway. mTOR is a critical downstream target of the PI3K signaling pathway. The insulin receptor substrate proteins (IRS) “transmit” signals from the insulin and insulin-like growth factor-1 receptors through PI3K and PDK1 (PI3K-dependent kinase 1), which phosphorylates Akt. mTOR forms two distinct protein complexes. mTORC1, which regulates translation, is sensitive to rapamycin and is defined by the scaffolding protein Raptor. mTORC1 phosphorylates 4E-BPs, S6K1, S6K2, and PRAS40. Akt can activate mTOR through phosphorylation and inhibition of TSC2 of the tuberous sclerosis complex. Phosphorylation of TSC2 leads to Rheb (Ras homolog enriched in brain) activation, which in turn activates mTOR. Cap-dependent translation through formation of the eIF4F complex can be regulated by mTORC1 inputs through 4E-BPs and S6Ks.

Possible Homo sapiens genes, matched automatically to the figure's text: PTEN, PDK1, TSC1, TSC2, RHEB, MTOR, DEPTOR, ELF3, EIF4B, EIF4E
